N1-(4-bis(pivaloyloxymethyl)phosphinylbuten-2-yl)thymine
Homo sapiens, Comparative Toxicogenomics Database, MeSH C562241

Interactions in context:
- DTYMK protein binds to [N1-(4-bis(pivaloyloxymethyl)phosphinylbuten-2-yl)thymine co-treated with Adenosine Diphosphate] (PMID 21128666)
- DTYMK protein results in increased phosphorylation of N1-(4-bis(pivaloyloxymethyl)phosphinylbuten-2-yl)thymine (PMID 21128666)
